# CHUK
Organism: Homo sapiens
Modification: phosphorylation
Protein name: Inhibitor of nuclear factor kappa-B kinase subunit alpha

Substrates and sites (the sources may list a subunit or partner of the modifying enzyme):
1. AMBRA1: Ser1043 [PhosphoSite, SIGNOR; PMID 30217973]
2. ATG16L1: Ser278 [PhosphoSite, REACH, Sparser; PMID 28082356]
3. BAD: Ser25 [SIGNOR; PMID 23332762]
4. BBC3: Ser10 [PhosphoSite]
5. BCL3: Ser122 [SIGNOR; PMID 28689659]; Ser454 [PhosphoSite]
6. CCND1: Thr286 [BEL-Large-Corpus, HPRD, KEA, PhosphoSite, RLIMS-P, SIGNOR, Sparser, phosphoELM; PMID 10766840, 10910956, 16103118, 9832503, 15212693]
7. CDKN1B: Ser183 [REACH, SIGNOR, Sparser; PMID 23602409]
8. COPS5: Ser201 [PhosphoSite, SIGNOR; PMID 31950832]; Thr205 [PhosphoSite, SIGNOR; PMID 31950832]
9. CREBBP: Ser1382 [PhosphoSite, REACH, SIGNOR, Sparser, dbPTM; PMID 17434128, 21674813, 22435559, 27220480]; Ser1386 [PhosphoSite, REACH, RLIMS-P, SIGNOR, Sparser, dbPTM; PMID 17434128, 21674813, 22435559, 27220480]
10. CTNNB1: Ser33 [HPRD, PhosphoSite, phosphoELM]; Ser37 [HPRD, PhosphoSite, phosphoELM]; Thr41 [HPRD, PhosphoSite, phosphoELM]; Ser45 [HPRD, PhosphoSite, phosphoELM]
11. CYLD: Ser418 [REACH, SIGNOR, Sparser; PMID 19481526, 20347313, 21480003, 24614225, 15870263]; Ser422 [SIGNOR; PMID 24614225]; Ser432 [SIGNOR; PMID 24614225]; Ser436 [SIGNOR; PMID 24614225]; Ser439 [SIGNOR; PMID 24614225]; Ser441 [SIGNOR; PMID 24614225]; Ser444 [SIGNOR; PMID 24614225]
12. ELAVL1: Ser304 [PhosphoSite, REACH, SIGNOR, Sparser; PMID 27307117, 23115237]
13. ESR1: Ser118 [HPRD, PhosphoSite, SIGNOR, Sparser, phosphoELM; PMID 15808510]
14. FOXA2: Ser107 [PhosphoSite, REACH, SIGNOR, Sparser; PMID 22196886, 26655845]; Ser111 [PhosphoSite, REACH, SIGNOR, Sparser; PMID 22196886, 26655845]; Ser113 [PhosphoSite]; Ser117 [PhosphoSite]
15. FOXO3: Ser644 [NCI-PID, PhosphoSite, SIGNOR, Sparser, phosphoELM; PMID 15084260, 23691078, 19188143]
16. H3-3B: Ser11 [SIGNOR; PMID 12588998]
17. H3C3: Ser11 [PhosphoSite]
18. IKBKB: Ser177 [BEL-Large-Corpus, HPRD, KEA, PhosphoSite, SIGNOR, phosphoELM; PMID 10022904, 10195894, 10779355, 9689078, 11460167]; Ser181 [HPRD, KEA, PhosphoSite, REACH, SIGNOR, phosphoELM; PMID 10022904, 10195894, 10779355, 9689078, 11460167, 24911653]; Ser670 [HPRD, PhosphoSite, phosphoELM]; Ser672 [HPRD, PhosphoSite, phosphoELM]; Ser675 [HPRD, PhosphoSite, phosphoELM]; Ser682 [HPRD, PhosphoSite, phosphoELM]; Ser689 [HPRD, phosphoELM]; Ser692 [HPRD, phosphoELM]; Ser695 [HPRD, PhosphoSite, phosphoELM]; Ser697 [HPRD, PhosphoSite, phosphoELM]; Ser705 [HPRD, phosphoELM]; Ser733 [HPRD, PhosphoSite, phosphoELM]; Ser740 [HPRD, PhosphoSite, phosphoELM]; Ser750 [HPRD, PhosphoSite, phosphoELM]
19. IKBKG: Ser43 [SIGNOR; PMID 17977820]; Ser68 [SIGNOR; PMID 17977820]; Ser85 [REACH, SIGNOR; PMID 18201555, 17977820]; Ser376 [SIGNOR; PMID 12657630]
20. IRS1: Ser268 [HPRD, PhosphoSite, phosphoELM]; Ser270 [HPRD, PhosphoSite, phosphoELM]; Ser272 [HPRD, phosphoELM]; Ser274 [HPRD, PhosphoSite, phosphoELM]; Ser307 [HPRD, PhosphoSite, phosphoELM]; Ser312 [HPRD, PhosphoSite, phosphoELM]; Ser341 [HPRD, PhosphoSite, phosphoELM]; Ser345 [HPRD, PhosphoSite, phosphoELM]; Ser527 [HPRD, PhosphoSite, phosphoELM]; Ser531 [HPRD, PhosphoSite, phosphoELM]
21. IRS2: Ser304 [PhosphoSite, phosphoELM]; Ser306 [HPRD, PhosphoSite, phosphoELM]; Ser384 [HPRD, PhosphoSite, phosphoELM]; Ser388 [HPRD, PhosphoSite, phosphoELM]; Ser577 [HPRD, PhosphoSite, phosphoELM]
22. MAP3K14: Thr559 [SIGNOR; PMID 20501937]; Ser814 [PhosphoSite]; Ser817 [PhosphoSite]; Ser820 [PhosphoSite]
23. MECP2: Ser423 [RLIMS-P, SIGNOR; PMID 22848609]
24. MTOR: Ser1415 [PhosphoSite, RLIMS-P, SIGNOR, Sparser; PMID 24990947, 27027448, 34203293]; Ser1418 [PhosphoSite]
25. MTURN: Ser58 [PhosphoSite, SIGNOR; PMID 28704656]
26. MYC: Ser67 [PhosphoSite, Sparser]; Ser71 [PhosphoSite, Sparser]
27. NCOA3: Ser857 [HPRD, KEA, PhosphoSite, SIGNOR, phosphoELM; PMID 15302935, 15383283, 16135815, 16964243, 18669648, 19413330, 19651622, 20068231, 15808510, 22505454]
28. NCOR2: Ser2407 [PhosphoSite, SIGNOR, phosphoELM; PMID 15494311]
29. NFKB1: Ser922 [HPRD, KEA; PMID 10469655]; Ser923 [HPRD, KEA, PhosphoSite, REACH, SIGNOR, phosphoELM; PMID 10469655, 11158290, 11246025, 11297557]; Ser924 [HPRD, KEA, PhosphoSite, phosphoELM; PMID 10469655, 11158290]; Ser927 [KEA, PhosphoSite, REACH, SIGNOR, Sparser, phosphoELM; PMID 10469655, 11158290, 12482991, 11297557, 11976329, 27554194]; Ser928 [HPRD, KEA, PhosphoSite, phosphoELM; PMID 10469655, 11158290, 11976329, 12482991]; Thr931 [SIGNOR; PMID 10469655]; Ser932 [PhosphoSite, REACH, SIGNOR; PMID 10469655, 11246025, 11297557]; Thr932 [HPRD, KEA; PMID 10469655]; Ser933 [HPRD, KEA, PhosphoSite; PMID 10469655]
30. NFKB2: Ser99 [NCI-PID, PhosphoSite, REACH, Sparser; PMID 11239468, 11687592, 15140882, 26999213]; Ser108 [NCI-PID, PhosphoSite, REACH; PMID 11239468, 11687592, 15140882, 26999213]; Ser115 [NCI-PID, PhosphoSite, REACH; PMID 11239468, 11687592, 15140882, 26999213]; Ser123 [NCI-PID, PhosphoSite, REACH; PMID 11239468, 11687592, 15140882, 26999213]; Ser866 [NCI-PID, PhosphoSite, REACH, SIGNOR, Sparser; PMID 11239468, 11687592, 15084608, 15140882, 22388891, 26462035, 28829404, 29907126]; Ser870 [KEA, NCI-PID, PhosphoSite, REACH, RLIMS-P, SIGNOR, Sparser; PMID 15310758, 11239468, 11687592, 15084608, 15140882, 22388891, 26462035, 28829404]; Ser872 [KEA, NCI-PID, PhosphoSite, REACH, Sparser, phosphoELM; PMID 15310758, 11239468, 11687592, 15140882, 26999213, 33020446]
31. NFKBIA: Ser32 [HPRD, KEA, PhosphoSite, REACH, RLIMS-P, SIGNOR, Sparser, dbPTM, phosphoELM; PMID 10398585, 10421793, 10723127, 12138192, 12403772, 16007147, 7796813, 8601309, 8657102, 9214631, 9721103, 10882136, 11858955, 11923072, 14751757, 15210742, 15939554, 18794072, 20484017, 21490922, 22953243, 23970940, 25133483, 26930276, 27682876, 28107677, 32457070, 33348917, 9244310, 9346241, 9509763, 9632633, 10329681]; Ser36 [BEL-Large-Corpus, HPRD, KEA, PhosphoSite, REACH, RLIMS-P, SIGNOR, Sparser, dbPTM, phosphoELM; PMID 10398585, 10421793, 10783893, 12138192, 12403772, 16007147, 7796813, 8601309, 8657102, 9721103, 10882136, 11858955, 11923072, 14751757, 20484017, 23970940, 32457070, 33348917, 9244310, 9346241, 9509763, 9632633, 9689078, 10329681]
32. NFKBIB: Ser19 [BEL-Large-Corpus, HPRD, KEA, PhosphoSite, REACH, phosphoELM; PMID 8657102, 9689078, 29695914]; Ser23 [HPRD, KEA, PhosphoSite, REACH, Sparser, phosphoELM; PMID 8657102, 9689078, 9278383, 29695914]
33. NPM1: Ser125 [REACH, SIGNOR, Sparser; PMID 24290756]
34. PIAS1: Ser90 [HPRD, KEA, REACH, SIGNOR, Sparser; PMID 17540171, 18775672, 22991685, 23202365, 26157031, 27559144, 28330929, 30849179, 33557398]
35. REL: Ser557 [PhosphoSite]
36. RELA: Ser536 [HPRD, KEA, NCI-PID, PhosphoSite, REACH, RLIMS-P, SIGNOR, Sparser, phosphoELM; PMID 12842894, 10521409, 12767944, 15128824, 15485852, 15489227, 15849198, 11983155, 15611276, 16135789, 16382138, 16691505, 16888388, 18027203, 19110719, 19303015, 19609947, 20051109, 20363318, 20863851, 21569639, 22110409, 22155370, 22449071, 23343355, 23894194, 25341660, 26999213, 30553438, 30872589, 32958760, 34223559]
37. RELB: Ser472 [PhosphoSite, Sparser; PMID 26999213]
38. TAX1BP1: Ser593 [PhosphoSite, REACH, SIGNOR, Sparser, dbPTM; PMID 21765415, 22435550]; Ser624 [PhosphoSite]; Ser666 [PhosphoSite, REACH, SIGNOR, Sparser, dbPTM; PMID 21765415, 22435550]
39. TRAF4: Ser426 [HPRD, PhosphoSite, REACH, RLIMS-P, SIGNOR, phosphoELM; PMID 22547678]